MIR31HG (Homo sapiens): relations recorded in Comparative Toxicogenomics Database
Gene-to-gene relations here were derived automatically, often by joining two papers through a shared chemical. They need not mean that one gene acts on the other.

MIR31HG has its expression controlled by NOG [PMID 27188386].
MIR31HG is affected by Lactic Acid [PMID 30851411]; aflatoxin B1 [PMID 27153756]; benzo[a]pyrene [PMID 27901495]; bisphenol A [PMID 27685785, 29275510]; dorsomorphin [PMID 27188386]; entinostat [PMID 27188386]; methylarsonous acid [PMID 23487506]; nickel sulfate [PMID 22714537]; phenylmercury acetate [PMID 26272509, 27188386]; potassium chromate [PMID 22714537]; valproic acid [PMID 29154799].